Reaction class: C1a-C2a:*-*:C2c-C2c; C2b-C1c:*-C1a:C1b+C2c-C1b+C2c
KEGG reaction class RC02680 (atom-type changes at the reaction centre, the different atoms and the matched atoms)

## Substrate-product pairs
  Squalene / 3-Methyl-1,2-didehydro-2,3-dihydrosqualene
  Cycloartenol / (24R)-24-Methylcycloart-25-en-3-beta-ol
  Cycloartenol / Cyclolaudenol
  3-Methyl-1,2-didehydro-2,3-dihydrosqualene / 3,22-Dimethyl-1,2,23,24-tetradehydro-2,3,22,23-tetrahydrosqualene
  C30 Botryococcene / 3-Methyl-1,2-didehydro-2,3-dihydrobotryococcene
  C30 Botryococcene / 20-Methyl-21,22-didehydro-20,21-dihydrobotryococcene
  3-Methyl-1,2-didehydro-2,3-dihydrobotryococcene / 3,20-Dimethyl-1,2,21,22-tetradehydro-2,3,20,21-tetrahydrobotryococcene
  20-Methyl-21,22-didehydro-20,21-dihydrobotryococcene / 3,20-Dimethyl-1,2,21,22-tetradehydro-2,3,20,21-tetrahydrobotryococcene

## Reactions
  S-Adenosyl-L-methionine + Cycloartenol <=> S-Adenosyl-L-homocysteine + (24R)-24-Methylcycloart-25-en-3-beta-ol (R05760)
  S-Adenosyl-L-methionine + Squalene <=> S-Adenosyl-L-homocysteine + 3-Methyl-1,2-didehydro-2,3-dihydrosqualene (R10167)
  S-Adenosyl-L-methionine + 3-Methyl-1,2-didehydro-2,3-dihydrosqualene <=> S-Adenosyl-L-homocysteine + 3,22-Dimethyl-1,2,23,24-tetradehydro-2,3,22,23-tetrahydrosqualene (R10168)
  S-Adenosyl-L-methionine + C30 Botryococcene <=> S-Adenosyl-L-homocysteine + 3-Methyl-1,2-didehydro-2,3-dihydrobotryococcene (R10195)
  S-Adenosyl-L-methionine + 3-Methyl-1,2-didehydro-2,3-dihydrobotryococcene <=> S-Adenosyl-L-homocysteine + 3,20-Dimethyl-1,2,21,22-tetradehydro-2,3,20,21-tetrahydrobotryococcene (R10196)
  S-Adenosyl-L-methionine + C30 Botryococcene <=> S-Adenosyl-L-homocysteine + 20-Methyl-21,22-didehydro-20,21-dihydrobotryococcene (R10197)
  S-Adenosyl-L-methionine + 20-Methyl-21,22-didehydro-20,21-dihydrobotryococcene <=> S-Adenosyl-L-homocysteine + 3,20-Dimethyl-1,2,21,22-tetradehydro-2,3,20,21-tetrahydrobotryococcene (R10198)
  S-Adenosyl-L-methionine + Cycloartenol <=> S-Adenosyl-L-homocysteine + Cyclolaudenol (R12458)
